A glycan

Properties:
  Mass: 1974.8
  Composition: (Gal)1 (GlcNAc)5 (LFuc)2 (Man)3

The glycan described above: (Gal)1 (GlcNAc)5 (LFuc)2 (Man)3
KEGG glycan G12008

Cross-references:
  CCSD
  GlyTouCan: G69485SE
  JCGGDB: JCGG-STR015793
